Relations of Homo sapiens (R)-5-diphosphomevalonic acid in Recon X, through Pathway Commons
These relations were computed from reaction records, so a cited paper may support only one of the underlying steps.

(R)-5-diphosphomevalonic acid is produced from (R)-5-phosphonatomevalonate(3-) [PMID 6833883, 11111079, 14729858, 16519518, 17015489, 18216769].
(R)-5-diphosphomevalonic acid is used to produce isopentenyl diphosphate(3-) [PMID 6833883, 8188698, 8626466, 17015489, 18216769].